Curated chemical-gene interactions, Comparative Toxicogenomics Database
Organism: Rattus norvegicus

The compound results in decreased expression of mRNA:
- Odc1 (PMID 15519604)

Interactions in context:
- the compound binds to and results in increased activity of AHR protein (PMID 14636698)

Compound: metsulfuron methyl (MeSH C050296)
